Pathway figure: Simplified summary of the role of ATGL in macrophages.FFAs which are taken up by macrophages are incorporated into TGs (and cholesteryl esters)
Paper: Adipose triglyceride lipase in immune response, inflammation, and atherosclerosis. Branislav Radovic, et al. Biol Chem. ;393(9):1005-1011. PMC3520003, Figure 1
Possible Homo sapiens genes, matched automatically to the figure's text: LPL, RAC1, RHOA, CDC42, TG

Caption: Simplified summary of the role of ATGL in macrophages.FFAs which are taken up by macrophages are incorporated into TGs (and cholesteryl esters). LD-associated ATGL, most likely together with its activator CGI-58, hydrolyzes TGs to generate DGs and FFAs. Activated FAs are utilized as energy substrate and PPAR signaling molecules. In the absence of ATGL, TGs accumulate within macrophages, resulting in TG-rich foam cells. Reduced FFA concentrations, due to defective TG hydrolysis, lead to decreased PPAR signaling, reduced ATP levels and impaired phagocytosis. Increased ROS production inhibits SHP-2, leading to sustained phosphorylation and activation of FAK, defective small Rho GTPase activation, and reduced migration capacity of macrophages. In addition, ATGL deficiency results in endoplasmic reticulum Ca2+ depletion and a concomitant increase in cytosolic Ca2 +, which induces the unfolded protein response. Increased ceramide C16:0 concentrations cause dysfunctional mitochondria and activate the mitochondrial apoptosis pathway. Impaired phagocytosis, reduced numbers of WBCs, decreased migration and inflammation and activation of programmed cell death lead to reduced early atherosclerosis. Data are summarized from , ,, ), . ATGL, adipose triglyceride lipase; CGI-58, comparative gene identification-58; DGs, diglycerides; FFAs, free fatty acids; FAK, focal adhesion kinase; HSL, hormone sensitive lipase; LD, lipid droplet; LPL, lipoprotein lipase; M, mitochondrion; MGs, monoglycerides; MGL, monoglyceride lipase; PPAR, peroxisome proliferator-activated receptor; ROS, reactive oxygen species; SHP-2, Src homology 2-containing phosphotyrosine phosphatase; TGs, triglycerides; UPR, unfolded protein response; WBCs, white blood cells.
